peptide chain release factor 3
KEGG ortholog K02837
Symbol: prfC

[Functional classification]
- KEGG Orthology (KO) > Brite Hierarchies > Protein families: genetic information processing > Translation factors
- Translation factors > Prokaryotic type > Release factors

[Genes in model organisms]
- Escherichia coli K-12 MG1655: prfC
- Pseudomonas aeruginosa PAO1: prfC
- Synechocystis sp. PCC 6803: prfC

[Cross-references]
- COG: COG0480
- GO: 0003747

[References]
- Mora L et al. Stop codon recognition and interactions with peptide release factor RF3 of truncated and chimeric RF1 and RF2 from Escherichia coli. Mol Microbiol 50:1467-76 (2003) doi:10.1046/j.1365-2958.2003.03799.x
